1-deoxy-D-xylulose 5-phosphate biosynthesis in Synechococcus sp. (strain JA-2-3B'a(2-13)) (Cyanobacteria bacterium Yellowstone B-Prime)

Class: Metabolic intermediate biosynthesis

Sub-pathway: 1-deoxy-D-xylulose 5-phosphate from D-glyceraldehyde 3-phosphate and pyruvate
Step 1 of 1: 1-deoxy-D-xylulose-5-phosphate synthase, gene dxs (CYB_1983), UniProt Q2JK64, EC 2.2.1.7
  D-glyceraldehyde 3-phosphate + pyruvate + H(+) = 1-deoxy-D-xylulose 5-phosphate + CO2 [RHEA:12605]
  Cofactors: Mg(2+), thiamine diphosphate
  Evidence for the pathway: by sequence model
